Curated chemical-gene interactions, Comparative Toxicogenomics Database
Organism: Mus musculus

The compound results in increased expression of mRNA:
- Aspm, Bach2, Btg2, Cdc25a, Eng, Ighv1-9, Mtf2, Pon1, Sephs2, Sgpl1 (PMID 12128095)
- Igf1 (PMID 12153762)
- Il6 (PMID 25966675)

The compound results in decreased expression of mRNA:
- Sp7, Tnfrsf11b (PMID 25966675)
- Igfbp1 (PMID 12153762)
- Ly6d (PMID 12128095)

The compound results in decreased expression of protein:
- Alpl (PMID 25966675)

The compound results in decreased methylation of gene:
- Rn45s (PMID 15108325)

The compound affects the localization of protein:
- Slc2a4 (PMID 16339278)

Interactions in context:
- [cobaltous chloride co-treated with the compound] results in decreased expression of ALPL protein (PMID 25966675)
- [cobaltous chloride co-treated with the compound] results in increased expression of CCL2 mRNA (PMID 25966675)
- [cobaltous chloride co-treated with the compound] results in increased expression of IL6 mRNA (PMID 25966675)
- [cobaltous chloride co-treated with the compound] affects the expression of LRP5 mRNA (PMID 25966675)
- [cobaltous chloride co-treated with the compound] results in increased expression of NFATC1 mRNA (PMID 25966675)
- [cobaltous chloride co-treated with the compound] affects the expression of RUNX2 mRNA (PMID 25966675)
- [cobaltous chloride co-treated with the compound] results in decreased expression of SP7 mRNA (PMID 25966675)
- [cobaltous chloride co-treated with the compound] results in increased expression of TNF mRNA (PMID 25966675)
- [cobaltous chloride co-treated with the compound] results in decreased expression of TNFRSF11B mRNA (PMID 25966675)
- [cobaltous chloride co-treated with the compound] results in increased expression of TNFSF11 mRNA (PMID 25966675)

Effects on cell and tissue processes:
- the compound results in increased positive regulation of cell death, in Osteoblasts, Stem Cells, Cell Line (PMID 25966675)
- [cobaltous chloride co-treated with the compound] results in increased positive regulation of cell death, in Osteoblasts, Stem Cells, Cell Line (PMID 25966675)
- the compound results in decreased positive regulation of cell population proliferation, in Osteoblasts, Stem Cells, Cell Line (PMID 25966675)
- [cobaltous chloride co-treated with the compound] results in decreased positive regulation of cell population proliferation, in Osteoblasts, Stem Cells, Cell Line (PMID 25966675)
- the compound results in decreased positive regulation of osteoblast differentiation, in Osteoblasts, Stem Cells, Cell Line (PMID 25966675)
- [cobaltous chloride co-treated with the compound] results in decreased positive regulation of osteoblast differentiation, in Osteoblasts, Stem Cells, Cell Line (PMID 25966675)
- the compound results in increased positive regulation of osteoclast development, in Osteoblasts, Stem Cells, Cell Line (PMID 25966675)
- [cobaltous chloride co-treated with the compound] results in increased positive regulation of osteoclast development, in Osteoblasts, Stem Cells, Cell Line (PMID 25966675)

Compound: chromic chloride (MeSH C022990)
